Reaction: formate (MNXM39) [side 1] + chloride (MNXM735978) [side 1] = formate (MNXM39) [side 2] + chloride (MNXM735978) [side 2]
Mass and charge balanced. Transport between compartments.
Compounds:
- formate (MNXM39; chebi:15740), CHO2, charge -1, SMILES [H]C(=O)[O-]
- chloride (MNXM735978; chebi:17996), Cl, charge -1, SMILES [Cl-]

The same reaction in each source database:
- SABIO-RK: Cl- [inside] + Formate [inside] <=> Cl- [outside] + Formate [outside]

Names: 14197

Source identifiers: SABIO-RK 14197#1
MetaNetX MNXR172095
